Type: protein family
Organism: Homo sapiens

Targets:
- [this protein family] up-regulates Postsynaptic density assembly (phenotype) (indirect). PMID 23125836
- [this protein family] up-regulates Synaptic_plasticity (phenotype) (indirect). PMID 23125836
- [this protein family] up-regulates the activity of ABCB1 by dephosphorylation at Ser667, Ser671, Ser683. PMID 24333728
- [this protein family] up-regulates the activity of AQP2 by phosphorylation at Ser256. PMID 12194985
- [this protein family] up-regulates the activity of AQP5 by phosphorylation at Ser156. PMID 26569106
- [this protein family] up-regulates the activity of BRSK2 by phosphorylation at Thr260. PMID 16870137
- [this protein family] up-regulates the activity of CDK18 by phosphorylation at Ser14. PMID 28361970
- [this protein family] up-regulates the activity of CHKB by phosphorylation at Ser40, Ser39. PMID 27149373
- [this protein family] up-regulates the activity of CREB1 by phosphorylation at Ser119. PMID 8386317
- [this protein family] stabilizes DIAPH1 by phosphorylation at Thr768. PMID 23325789
- [this protein family] up-regulates the activity of ENAH by phosphorylation. PMID 15066263
- [this protein family] up-regulates the activity of EVL by phosphorylation. PMID 15066263
- [this protein family] up-regulates the quantity of GABA-A (protein family) by phosphorylation. PMID 25600368
- [this protein family] up-regulates the activity of GATA3 by phosphorylation at Ser308. PMID 16109788
- [this protein family] up-regulates the activity of GATA4 by phosphorylation at Ser262. PMID 16109788
- [this protein family] up-regulates the activity of GRIN2B by phosphorylation at Ser1166. PMID 24431445
- [this protein family] up-regulates the activity of GRK7 by phosphorylation at Ser36. PMID 18803695
- [this protein family] up-regulates the activity of GSTA4 by phosphorylation at Ser189. PMID 12646569
- [this protein family] up-regulates the activity of HDAC4 by phosphorylation at Ser584. PMID 30661366
- [this protein family] up-regulates the activity of IQGAP2 by phosphorylation at Thr716. PMID 21776420
- [this protein family] up-regulates the activity of KCNJ4 by phosphorylation at Ser443. PMID 19635485
- [this protein family] up-regulates the activity of KLHL3 by phosphorylation at Ser433. PMID 26435498
- [this protein family] up-regulates the activity of LIPE by phosphorylation at Ser950, Ser951. PMID 19018281
- [this protein family] up-regulates the activity of LRP6 by phosphorylation at Thr1548. PMID 21406690
- [this protein family] up-regulates the activity of MFN2 by phosphorylation at Ser442. PMID 20303493
- [this protein family] up-regulates MYBPC3 by phosphorylation. PMID 20151718
- [this protein family] stabilizes NKD2 by phosphorylation at Ser223. PMID 30941853
- [this protein family] up-regulates the activity of NR5A2 by phosphorylation at Ser510. PMID 16109788
- [this protein family] up-regulates the activity of PDE11A by phosphorylation at Ser162, Ser117. PMID 18312413
- [this protein family] up-regulates the activity of PDE4A by phosphorylation at Ser145, Ser89. PMID 12023945
- [this protein family] up-regulates the activity of PDE4B by phosphorylation at Ser133. PMID 12023945
- [this protein family] up-regulates the activity of PDE4C by phosphorylation at Ser14. PMID 12023945
- [this protein family] up-regulates the activity of PDE4D by phosphorylation at Ser125. PMID 12023945
- [this protein family] up-regulates the activity of PDE8A by phosphorylation at Ser359. PMID 22673573
- [this protein family] up-regulates the activity of PDZK1 by phosphorylation at Ser505. PMID 16174736
- [this protein family] up-regulates the activity of PHF2 by phosphorylation at Ser757, Ser1056, Ser954, Ser899. PMID 21532585
- [this protein family] up-regulates the activity of PIK3R1 by phosphorylation at Ser83. PMID 21743495
- [this protein family] up-regulates the activity of PPP1R1B by phosphorylation at Thr34. PMID 10604473
- [this protein family] up-regulates the activity of PRKD1 by phosphorylation at Ser742. PMID 18692497
- [this protein family] up-regulates the activity of PRKD2 by phosphorylation at Ser710, Ser876, Ser706. PMID 12058027
- [this protein family] up-regulates the activity of PRKD3 by phosphorylation at Ser731. PMID 18692497
- [this protein family] up-regulates the activity of PSMD2 by phosphorylation at Ser361. PMID 31843888
- [this protein family] up-regulates the activity of RAP1A by phosphorylation at Ser180. PMID 17068197
- [this protein family] up-regulates the activity of SCN5A by phosphorylation at Ser528, Ser525, Ser36. PMID 12242273, PMID 33410863
- [this protein family] up-regulates the activity of SEC14L2 by phosphorylation at Ser289. PMID 15680919
- [this protein family] up-regulates the activity of SLC4A4 by phosphorylation at Ser1026. PMID 11744745
- [this protein family] up-regulates the activity of SLC8B1 by phosphorylation at Ser258. PMID 36476859
- [this protein family] up-regulates the activity of SLITRK1 by phosphorylation at Ser695. PMID 19640509
- [this protein family] stabilizes SMN complex (complex) by phosphorylation. PMID 19103745
- [this protein family] stabilizes SMN1 by phosphorylation. PMID 19103745
- [this protein family] up-regulates the activity of TRPV4 by phosphorylation at Ser162, Ser189, Thr175. PMID 19661060
- [this protein family] up-regulates the activity of VASP by phosphorylation. PMID 15066263
- [this protein family] up-regulates the activity of mTORC2 (complex) by phosphorylation. PMID 35065096
- [this protein family] down-regulates the activity of ABCC8 by phosphorylation. PMID 35065096
- [this protein family] down-regulates the activity of ARHGAP17 by phosphorylation at Ser702. PMID 26507661
- [this protein family] down-regulates the activity of ARHGEF6 by phosphorylation at Ser640, Ser684. PMID 26507661
- [this protein family] destabilizes ATG16L1 by phosphorylation at Ser268. PMID 31580256
- [this protein family] destabilizes ATG16L1 by phosphorylation at Ser269. PMID 31580256
- [this protein family] down-regulates BAD by phosphorylation. PMID 10230396
- [this protein family] down-regulates the activity of CAD by phosphorylation at Ser1406. PMID 17485345
- [this protein family] down-regulates the activity of CAMKK2 by phosphorylation at Ser100, Ser511, Ser495. PMID 32913128
- [this protein family] down-regulates CAMKK2 by phosphorylation at Ser495, Ser511, Ser100. PMID 22778263
- [this protein family] down-regulates the activity of DNM1L by phosphorylation at Ser637. PMID 31063459
- [this protein family] down-regulates the activity of FRAT1 by phosphorylation at Ser188. PMID 16982607
- [this protein family] down-regulates the activity of GAD1 by phosphorylation at Thr91. PMID 15147202
- [this protein family] down-regulates the activity of GLI1 by phosphorylation at Thr374. PMID 16293631
- [this protein family] down-regulates the activity of GRK1 by phosphorylation at Ser21. PMID 15946941
- [this protein family] down-regulates the activity of GRK7 by phosphorylation at Ser36, Ser23. PMID 15946941
- [this protein family] down-regulates the activity of GSK3B by phosphorylation at Ser9. PMID 26088133
- [this protein family] destabilizes HSPB8 by phosphorylation at Ser24, Ser57. PMID 18298377
- [this protein family] down-regulates the quantity of KCNA1 by phosphorylation at Ser446. PMID 23774215
- [this protein family] destabilizes KCNA4 by phosphorylation at Thr601. PMID 15955806
- [this protein family] down-regulates the activity of KCNA4 by phosphorylation at Thr601. PMID 15955806
- [this protein family] down-regulates the activity of KCNJ2 by phosphorylation at Ser425. PMID 19843922
- [this protein family] down-regulates the activity of KCNK18 by phosphorylation at Ser252. PMID 18397886
- [this protein family] down-regulates the activity of MOS by phosphorylation at Ser73. PMID 8622681
- [this protein family] down-regulates the activity of MYOM1 by phosphorylation at Ser618. PMID 9029142
- [this protein family] down-regulates the activity of NLRP3 by phosphorylation at Ser295. PMID 27548431
- [this protein family] down-regulates the activity of NOXA1 by phosphorylation at Ser461, Ser172. PMID 20943948
- [this protein family] down-regulates the activity of PHKA1 by phosphorylation. PMID 10487978
- [this protein family] down-regulates the activity of PHKA2 by phosphorylation. PMID 10487978
- [this protein family] down-regulates the activity of PIK3CG by phosphorylation at Thr1024. PMID 21474070
- [this protein family] destabilizes PPM1B by phosphorylation at Ser195. PMID 23756813
- [this protein family] down-regulates the activity of PTPN11 by phosphorylation at Ser189, Thr73. PMID 25802336
- [this protein family] down-regulates the activity of SCN2A by phosphorylation. PMID 32599005
- [this protein family] down-regulates the activity of SLC2A2 by phosphorylation at Ser491. PMID 8626492
- [this protein family] down-regulates the activity of SLC9A3 by phosphorylation at Ser555. PMID 38047302
- [this protein family] destabilizes SNAI2 by phosphorylation at Ser247. PMID 37596321
- [this protein family] down-regulates the activity of SYN1 by phosphorylation. PMID 10571231
- [this protein family] down-regulates the activity of SYN2 by phosphorylation. PMID 10571231
- [this protein family] down-regulates the activity of SYN3 by phosphorylation. PMID 10571231
- [this protein family] down-regulates the activity of TENT2 by phosphorylation. PMID 31057087
- [this protein family] down-regulates the activity of TRPC5 by phosphorylation at Ser794, Ser796. PMID 21734191
- [this protein family] down-regulates the quantity of TRPC5 by phosphorylation at Ser796. PMID 21734191
- [this protein family] acts, with unknown effect, on GNMT by phosphorylation at Ser10. PMID 12697024
- [this protein family] acts, with unknown effect, on SI by phosphorylation at Ser7. PMID 8521865
- [this protein family] up-regulates the activity of V-ATPase (complex) by relocalization. PMID 31827278

Regulator: PKA
Identifier: SIGNOR-PF17
Members: PRKACA, PRKACG, PRKACB